MNXR174521: Mg2+-ATPase

Reaction: H(+) [side 1] + CDP-2,3-bis-O-(geranylgeranyl)-sn-glycerol [side 2] + ADP [side 1] + phosphate [side 1] = CDP-2,3-bis-O-(geranylgeranyl)-sn-glycerol [side 1] + ATP [side 1] + H2O [side 1]
Mass and charge balanced. Transport between compartments.
Compounds:
- H(+) (MNXM1; mnx:PROTON), H, charge 1, SMILES [H+]
- CDP-2,3-bis-O-(geranylgeranyl)-sn-glycerol (MNXM2005; chebi:58838), C52H83N3O13P2, charge -2, SMILES CC(C)=CCC/C(C)=C/CC/C(C)=C/CC/C(C)=C/COC[C@@H](COP(=O)([O-])OP(=O)([O-])OC[C@H]1O[C@@H](N2C=CC(N)=NC2=O)[C@H](O)[C@@H]1O)OC/C=C(\C)CC/C=C(\C)CC/C=C(\C)CCC=C(C)C
- ADP (MNXM40333; chebi:456216), C10H12N5O10P2, charge -3, SMILES NC1=NC=NC2=C1N=CN2[C@@H]1O[C@H](COP(=O)([O-])OP(=O)([O-])[O-])[C@@H](O)[C@H]1O
- phosphate (MNXM9; chebi:43474), HO4P, charge -2, SMILES [H]OP(=O)([O-])[O-]
- ATP (MNXM3; chebi:30616), C10H12N5O13P3, charge -4, SMILES NC1=NC=NC2=C1N=CN2[C@@H]1O[C@H](COP(=O)([O-])OP(=O)([O-])OP(=O)([O-])[O-])[C@@H](O)[C@H]1O
- H2O (WATER; mnx:WATER), H2O, charge 0, SMILES [H]O[H]
EC numbers: 3.6.3.1 (Transferred entry: 7.6.2.1)

The same reaction in each source database:
- ModelSEED rxn18193 (Mg2+-ATPase; 3.6.3.1-RXN.ce.metaexp.CPD-10740_CPD-10740; ATP phosphohydrolase (phospholipid-flipping); aminophospholipid-transporting ATPase; flippase; phospholipid-translocating ATPase): H2O [inside] + ATP [inside] + CDP-2,3-bis-O-(geranylgeranyl)-sn-glycerol [inside] = ADP [inside] + Phosphate [inside] + H+ [inside] + CDP-2,3-bis-O-(geranylgeranyl)-sn-glycerol [outside]
